ABHD12, abhydrolase domain containing 12 (Macaca mulatta)

Lipid-related gene in the LIPID MAPS Proteome Database (LMP013674). Gene ID 705915. UniProt H9ESJ7.

Alternate names: monoacylglycerol lipase ABHD12;
Map Location: chromosome:10
GO function: acylglycerol lipase activity (IEA)
Domains: ABHD12; Alpha/Beta hydrolase fold; Alpha/beta hydrolase fold-5